pyruvate fermentation to acetate and lactate II

5 reactions in ModelSEED biochemistry, ordered through shared intermediates.

1. ATP:acetate phosphotransferase (rxn00225): ATP + Acetate <=> ADP + Acetylphosphate. EC 2.7.2.1, 2.7.2.15; dG'0 3.2 +/- 0.4 kcal/mol (openTECR)
2. acetyl-CoA:phosphate acetyltransferase (rxn00173): Phosphate + Acetyl-CoA <=> CoA + Acetylphosphate. EC 2.3.1.8; dG'0 2.9 +/- 0.2 kcal/mol (openTECR)
3. (S)-Lactate:NAD+ oxidoreductase (rxn00499): NAD + L-Lactate <=> NADH + Pyruvate + H+. EC 1.1.1.27; dG'0 4.8 +/- 1.3 kcal/mol (openTECR)
4. pyruvate oxidoreductase (rxn20651): CoA + Pyruvate + Oxidized-ferredoxins <=> CO2 + Acetyl-CoA + H+ + Reduced-ferredoxins. EC 1.2.7.1
5. unnamed reaction (rxn45876): CoA + Pyruvate + 2 Oxidized-ferredoxins <=> CO2 + Acetyl-CoA + H+ + 2 Reduced-ferredoxins

Classes: pyruvate fermentation to lactate; Pyruvate Fermentation to Acetate; Fermentation to Lactate; Pyruvate Fermentation to Ehanol; Fermentation to Acetate; Fermentation of Pyruvate; Fermentation to Short-Chain Fatty Acids; Fermentation to Alcohols; ; Carboxylate Degradation; Generation of Precursor Metabolite and Energy; Degradation/Utilization/Assimilation

Contains: acetate and ATP formation from acetyl-CoA I; pyruvate fermentation to acetate I; pyruvate fermentation to acetate VII; pyruvate fermentation to lactate